Reaction: Ultra-long-chain mono-unsaturated 3-oxo-fatty acyl-[acyl-carrier protein] + H(+) + NADPH = Ultra-long-chain mono-unsaturated (3R)-3-hydroxyacyl-[acyl-carrier protein] + NADP(+)
Mass and charge balanced.
Compounds:
- Ultra-long-chain mono-unsaturated 3-oxo-fatty acyl-[acyl-carrier protein] (MNXM1562565; keggC:C22866), C5H6O2S*2, charge 0, SMILES [*]CCC(=O)CC(=O)S[*]
- H(+) (MNXM1; mnx:PROTON), H, charge 1, SMILES [H+]
- NADPH (MNXM738702; chebi:57783), C21H26N7O17P3, charge -4, SMILES NC(=O)C1=CN([C@@H]2O[C@H](COP(=O)([O-])OP(=O)([O-])OC[C@H]3O[C@@H](N4C=NC5=C4N=CN=C5N)[C@H](OP(=O)([O-])[O-])[C@@H]3O)[C@@H](O)[C@H]2O)C=CC1
- Ultra-long-chain mono-unsaturated (3R)-3-hydroxyacyl-[acyl-carrier protein] (MNXM1562566; keggC:C22867), C5H8O2S*2, charge 0, SMILES [*]CC[C@@H](O)CC(=O)S[*]
- NADP(+) (MNXM5; chebi:58349), C21H25N7O17P3, charge -3, SMILES NC(=O)C1=CC=C[N+]([C@@H]2O[C@H](COP(=O)([O-])OP(=O)([O-])OC[C@H]3O[C@@H](N4C=NC5=C4N=CN=C5N)[C@H](OP(=O)([O-])[O-])[C@@H]3O)[C@@H](O)[C@H]2O)=C1

The same reaction in each source database:
- KEGG: Ultra-long-chain mono-unsaturated (3R)-3-hydroxyacyl-[acyl-carrier protein] + NADP+ <=> Ultra-long-chain mono-unsaturated 3-oxo-fatty acyl-[acyl-carrier protein] + NADPH + H+

Names: ultra-long-chain-mono-unsaturated-(3R)-3-hydroxyacyl-[acyl-carrier protein]:NADP+ oxidoreductase
EC numbers: 1.1.1.-
Source identifiers: KEGG R13267
MetaNetX MNXR199265
